Data on one enzyme class from the literature (BRENDA) (part 2 of 2)
Reaction: 2-dehydro-3-deoxy-6-phospho-D-galactonate = pyruvate + D-glyceraldehyde 3-phosphate
Substrates and products in Sulfurisphaera tokodaii: pyruvate + D-glyceraldehyde <=> 2-dehydro-3-deoxy-D-galactonate (higher activity with D-glyceraldehyde 3-phosphate compared to D-glyceraldehyde. The enzyme forms a mixture of D-2-dehydro-3-deoxygluconate and D-2-dehydro-3-deoxy-galactonate) [Wolterink-van Loo 2007]; pyruvate + D-glyceraldehyde <=> 2-dehydro-3-deoxy-D-gluconate (higher activity with D-glyceraldehyde 3-phosphate compared to D-glyceraldehyde. The enzyme forms a mixture of D-2-dehydro-3-deoxygluconate and D-2-dehydro-3-deoxy-galactonate) [Wolterink-van Loo 2007]
KM in Sulfurisphaera tokodaii: 0.7 mM for pyruvate (pH 6.0, 70°C) [Wolterink-van Loo 2007]; 3.9 mM for D-glyceraldehyde (pH 6.0, 70°C) [Wolterink-van Loo 2007]
pH optimum in Sulfurisphaera tokodaii: 5.5 [Wolterink-van Loo 2007]; 6 (assay at) [Wolterink-van Loo 2007]
Temperature optimum in Sulfurisphaera tokodaii: 70 °C (assay at) [Wolterink-van Loo 2007]; 90 °C [Wolterink-van Loo 2007]
Thermal stability in Sulfurisphaera tokodaii: 100 °C (t1/2: 110 min) [Wolterink-van Loo 2007]
Cloning in Sulfurisphaera tokodaii: overexpression in Escherichia [Wolterink-van Loo 2007]
Natural substrates and products in Thermoproteus tenax: 2-dehydro-3-deoxy-D-galactonate -> pyruvate + D-glyceraldehyde (key enzyme in both the non- and the semi-phosphorylative EntnerDoudoroff pathway) [Ahmed 2005]; 2-dehydro-3-deoxy-D-galactonate 6-phosphate -> pyruvate + D-glyceraldehyde 3-phosphate (key enzyme in both the non- and the semi-phosphorylative EntnerDoudoroff pathway) [Ahmed 2005]; 2-dehydro-3-deoxy-D-gluconate -> pyruvate + D-glyceraldehyde (key enzyme in both the non- and the semi-phosphorylative EntnerDoudoroff pathway) [Ahmed 2005]; 2-dehydro-3-deoxy-D-gluconate 6-phosphate -> pyruvate + D-glyceraldehyde 3-phosphate (key enzyme in both the non- and the semi-phosphorylative EntnerDoudoroff pathway) [Ahmed 2005]
Substrates and products in Thermoproteus tenax: pyruvate + D-glyceraldehyde <=> 2-dehydro-3-deoxy-D-gluconate [Ahmed 2005]; pyruvate + D-glyceraldehyde 3-phosphate <=> 2-dehydro-3-deoxy-D-gluconate 6-phosphate [Ahmed 2005]
Substrates and products in Saccharolobus solfataricus DSM 1616: pyruvate + D-glyceraldehyde <=> 2-dehydro-3-deoxy-D-gluconate (no activity could be detected with D-glyceraldehyde 3-phosphate as substrate in place of glyceraldehyde or with the pyruvate analogues beta-hydroxypyruvate and alpha-ketobutyrate. Studies by other groups reveal activity with D-glyceraldehyde 3-phosphate) [Buchanan 1999]

Enzyme: EC 4.1.2.55: 2-dehydro-3-deoxy-phosphogluconate/2-dehydro-3-deoxy-6-phosphogalactonate aldolase.
Protein in Sulfurisphaera tokodaii: kdgA (F9VPG1) [Wolterink-van Loo 2007]
Protein in Thermoproteus tenax: studied in [Ahmed 2005]
Protein in Saccharolobus solfataricus DSM 1616: O54288 [Buchanan 1999]

References:
[Ahmed 2005] Ahmed, H.; Ettema, T.J.; Tjaden, B.; Geerling, A.C.; van der Oost, J.; Siebers, B. The semi-phosphorylative Entner-Doudoroff pathway in hyperthermophilic archaea: a re-evaluation (2005), Biochem. J., 390, 529-540.
[Buchanan 1999] Buchanan, C.L.; Connaris, H.; Danson, M.J.; Reeve, C.D.; Hough, D.W. An extremely thermostable aldolase from Sulfolobus solfataricus with specificity for non-phosphorylated substrates (1999), Biochem. J., 343, 563-570.
[Wolterink-van Loo 2007] Wolterink-van Loo, S.; van Eerde, A.; Siemerink, M.A.; Akerboom, J.; Dijkstra, B.W.; van der Oost, J. Biochemical and structural exploration of the catalytic capacity of Sulfolobus KDG aldolases (2007), Biochem. J., 403, 421-430.